Activation, MAPK leads to Accumulation, Triglyceride
Key event relationship 3589, AOP-Wiki
Upstream event: Activation, MAPK
Downstream event: Accumulation, Triglyceride

Part of:
- DBDPE-induced DNA damage increase in liver leading to Non-alcoholic fatty liver disease via liver steatosis and inhibition of regeneration (AOP 591)